Ubiquinone biosynthesis in Leishmania donovani

Class: Cofactor biosynthesis

Member: 2-methoxy-6-polyprenyl-1,4-benzoquinol methylase, mitochondrial, UniProt P55905, EC 2.1.1.201
  a 2-methoxy-6-(all-trans-polyprenyl)benzene-1,4-diol + S-adenosyl-L-methionine = a 5-methoxy-2-methyl-3-(all-trans-polyprenyl)benzene-1,4-diol + S-adenosyl-L-homocysteine + H(+) [RHEA:28286]
  Location: Mitochondrion inner membrane; Peripheral membrane protein; Matrix side
  Function: Methyltransferase required for the conversion of 2-polyprenyl-6-methoxy-1,4-benzoquinol (DDMQH2) to 2-polyprenyl-3-methyl-6-methoxy-1,4-benzoquinol (DMQH2).
  Evidence for the pathway: by sequence model
